superpathway of dermatan sulfate biosynthesis

Source: MetaCyc pathway diagram

Identifier: PWY-6571

Processes:
1. UDP-α-D-xylose + a [protein]-L-serine => H+ + UDP + a 3-O-(β-D-xylosyl)-L-seryl-[protein]
   catalysed by: XT-I [endoplasmic reticulum membrane] (inhibited by heparin [endoplasmic reticulum membrane]); XT-II
2. a 3-O-(β-D-xylosyl)-L-seryl-[protein] + UDP-α-D-galactose => UDP + a 3-O-[β-D-galactosyl-(1→4)-β-D-xylosyl]-L-seryl-[protein] + H+
   catalysed by: XGPT [Golgi membrane]
3. UDP-α-D-galactose + a 3-O-[β-D-galactosyl-(1→4)-β-D-xylosyl]-L-seryl-[protein] => UDP + H+ + a 3-O-[β-D-galactosyl-(1→3)-β-D-galactosyl-(1→4)-β-D-xylosyl]-L-seryl-[protein]
   catalysed by: β-1,3-galactosyltransferase 6 [Golgi membrane]
4. a 3-O-[β-D-galactosyl-(1→3)-β-D-galactosyl-(1→4)-β-D-xylosyl]-L-seryl-[protein] + UDP-α-D-glucuronate => H+ + UDP + a 3-O-[β-D-GlcA-(1→3)-β-D-Gal-(1→3)-β-D-Gal-(1→4)-β-D-Xyl]-L-seryl-[protein]
   catalysed by: galactosylgalactosylxylosylprotein 3-β-glucuronosyltransferase 3; galactosylgalactosylxylosylprotein 3-β-glucuronosyltransferase 2; galactosylgalactosylxylosylprotein 3-β-glucuronosyltransferase 1
5. UDP-N-acetyl-α-D-galactosamine + a 3-O-[β-D-GlcA-(1→3)-β-D-Gal-(1→3)-β-D-Gal-(1→4)-β-D-Xyl]-L-seryl-[protein] => H+ + a 3-O-[β-D-GalNAc-(1→4)-β-D-GlcA-(1→3)-β-D-Gal-(1→3)-β-D-Gal-(1→4)-β-D-Xyl]-L-seryl-[protein] + UDP
   catalysed by: chondroitin sulfate N-acetylgalactosaminyltransferase 1 [Golgi membrane]; chondroitin sulfate N-acetylgalactosaminyltransferase 2 [Golgi membrane]
6. UDP-α-D-glucuronate + a 3-O-[β-D-GalNAc-(1→4)-β-D-GlcA-(1→3)-β-D-Gal-(1→3)-β-D-Gal-(1→4)-β-D-Xyl]-L-seryl-[protein] => a 3-O-[β-D-GlcA-(1→3)-β-D-GalNAc-(1→4)-β-D-GlcA-(1→3)-β-D-Gal-(1→3)-β-D-Gal-(1→4)-β-D-Xyl]-L-seryl-[protein] + H+ + UDP
   catalysed by: chondroitin sulfate synthase 3 [Golgi membrane]; chondroitin sulfate synthase 1 [Golgi membrane]; chondroitin sulfate synthase 2 [Golgi membrane]; chondroitin sulfate glucuronyltransferase [Golgi membrane]
7. UDP-N-acetyl-α-D-galactosamine + a 3-O-[β-D-GlcA-(1→3)-β-D-GalNAc-(1→4)-β-D-GlcA-(1→3)-β-D-Gal-(1→3)-β-D-Gal-(1→4)-β-D-Xyl]-L-seryl-[protein] => H+ + a 3-O-[β-D-GalNAc-(1→4)-β-D-GlcA-(1→3)-β-D-GalNAc-(1→4)-β-D-GlcA-(1→3)-β-D-Gal-(1→3)-β-D-Gal-(1→4)-β-D-Xyl]-L-seryl-[protein] + UDP
   catalysed by: chondroitin sulfate synthase 3 [Golgi membrane]; chondroitin sulfate synthase 2 [Golgi membrane]; chondroitin sulfate synthase 1 [Golgi membrane]; chondroitin sulfate N-acetylgalactosaminyltransferase 2 [Golgi membrane]; chondroitin sulfate N-acetylgalactosaminyltransferase 1 [Golgi membrane]
8. a 3-O-[β-D-GalNAc-(1→4)-β-D-GlcA-(1→3)-β-D-GalNAc-(1→4)-β-D-GlcA-(1→3)-β-D-Gal-(1→3)-β-D-Gal-(1→4)-β-D-Xyl]-L-seryl-[protein] => a 3-O-chondroitin-L-seryl-[protein]
9. PAPS + [dermatan] containing N-acetyl-D-galactosamine => [dermatan sulfate] containing 4-O-sulfo-N-acetyl-D-galactosamine + 3',5'-ADP + H+
   catalysed by: UNQ1925
10. PAPS + [dermatan sulfate] containing 4-O-sulfo-N-acetyl-D-galactosamine => [dermatan sulfate] containing 4,6-di-O-sulfo-N-acetyl-D-galactosamine + 3',5'-ADP + H+
   catalysed by: N-acetylgalactosamine 4-sulfate 6-O-sulfotransferase
11. a [chondroitin] containing β-D-glucuronate => a [dermatan] containing α-L-iduronate
   catalysed by: SART-2
12. PAPS + a [dermatan] containing α-L-iduronate => 3',5'-ADP + [dermatan-sulfate] containing 2-O-sulfo-α-L-iduronate
   catalysed by: uronyl 2-sulfotransferase
